pgpA, phosphatidylglycerophosphatase A (Escherichia coli K-12)
============================================================

Lipid-related gene in the LIPID MAPS Proteome Database (LMP007553). Gene ID 947542. UniProt P18200.

Synonyms: ECK0412; JW0408; yajN
Summary: The pgpA gene is nonessential. [More information is available at EcoGene: EG10704].
Catalytic Activity: Phosphatidylglycerophosphate + H(2)O = phosphatidylglycerol + phosphate. {ECO:0000269 PubMed:20485265, ECO:0000269 PubMed:21148555, ECO:0000269 PubMed:2846510, ECO:0000269 PubMed:6296050}.
Cofactor: Name=Mg(2+); Xref=ChEBI:CHEBI:18420; Evidence={ECO:0000269 PubMed:21148555};
Disruption Phenotype: Displays 7-10 fold higher levels of phosphatidylglycerophosphate (PGP) than wild-type. Simultaneous deletion of pgpA and pgpB leads to 40 times higher PGP levels compared to wild-type, while simultaneous deletion of pgpA and pgpC leads to almost 100 times higher PGP levels. Lethal when combined with the deletion of both pgpB and pgpC. {ECO:0000269 PubMed:21148555, ECO:0000269 PubMed:2846510, ECO:0000269 PubMed:6296050}.
Function: Lipid phosphatase which dephosphorylates phosphatidylglycerophosphate (PGP) to phosphatidylglycerol (PG). {ECO:0000269 PubMed:20485265, ECO:0000269 PubMed:21148555, ECO:0000269 PubMed:2846510, ECO:0000269 PubMed:6296050}.
Pathway: Phospholipid metabolism; phosphatidylglycerol biosynthesis; phosphatidylglycerol from CDP-diacylglycerol: step 2/2.
Subcellular Location: Cell inner membrane {ECO:0000269 PubMed:21148555}; Multi-pass membrane protein {ECO:0000269 PubMed:21148555}.
KEGG pathways: Glycerophospholipid metabolism; Metabolic pathways
BioCyc pathways: cardiolipin biosynthesis I; cardiolipin biosynthesis III; phosphatidylglycerol biosynthesis II (non-plastidic); phosphatidylglycerol biosynthesis I (plastidic); phospholipid biosynthesis I
GO function: lipid phosphatase activity (IDA); metal ion binding (IEA); phosphatidylglycerophosphatase activity (IDA)
GO process: glycerophospholipid biosynthetic process (IMP); phosphatidylglycerol biosynthetic process (IDA); phospholipid catabolic process (IEA); phospholipid dephosphorylation (IDA); response to magnesium ion (IDA)
GO component: integral component of plasma membrane (TAS); plasma membrane (IDA)
Domains: PgpA; YutG/PgpA